Disease: Ataxia telangiectasia
KEGG disease H00064
Also called: Louis-Bar syndrome; Boder-Sedgwick syndrome
Category: Immune system disease; Nervous system disease

Ataxia-telangiectasia (AT) is an autosomal recessive disorder with a birth frequency of about 1 in 300 000. It is a progressive neurodegenerative disease associated with abnormal eye movements and cutaneous telangiectasia, immunodeficiency, and premature aging. The product of the causative gene ATM is a 350 kDa protein of the phosphatidylinositol 3-kinase family that is involved in mitogenic signal transduction, intracellular protein transport, and cell cycle control.

## Genes
  (AT) ATM (ATM serine/threonine kinase)

## Pathways
  Homologous recombination (hsa03440)
  Cell cycle (hsa04110)

## Networks
  Double-strand break repair (nt06506)

## Parent group
  Immunodeficiency associated with DNA repair defects
  Disorders of adaptive immunity
  Primary immunodeficiency disease
  Ataxia with ocular apraxia
  Spinocerebellar degeneration

## Classification
  Human diseases in ICD-11 classification > 04 Diseases of the immune system > Primary immunodeficiencies > 4A01  Primary immunodeficiencies due to disorders of adaptive immunity
  Pathway-based classification of diseases > Replication and repair > nt06506  Double-strand break repair

## Comment
  Affected region: cerebellum
  Microscopic lesion: neuronal degeneration, particularly the loss of cerebellar granule and Purkinje cells

## Cross-references
  ICD-11: 4A01.31
  MeSH: D001260
  OMIM: 208900

## References
  Rass U et al. Defective DNA repair and neurodegenerative disease. Cell 130:991-1004 (2007) doi:10.1016/j.cell.2007.08.043
  Ristow M. Neurodegenerative disorders associated with diabetes mellitus. J Mol Med 82:510-29 (2004) doi:10.1007/s00109-004-0552-1
